BMP signalling pathway and modulators during development of pre-placodal ectoderm
Timing and Graded BMP Signalling Determines Fate of Neural Crest and Ectodermal Placode Derivatives from Pluripotent Stem Cells. Keshi Chung, et al. Biomedicines. 2024 Oct;12(10). PMC11504183, F2

Overview of BMP signalling pathway and modulators during development of pre-placodal ectoderm. BMPs such as BMP4 bind to their receptors BMPR1A, BMPR1B, and BMPR2 on the cell surface, resulting in activation of SMADs which translocate to the nucleus to influence transcription of genes directing cell fate towards non-neural ectoderm/pre-placodal and subsequent placodal fates, and inhibiting differentiation towards neural fate. The presence of antagonists and modulators such as Noggin, Follistatin, Chordin, Gremlin, and TWSG1 alter the level of BMP activity on the cell and hence can also influence cell fate. (Generated using Biorender.com, accessed 6 September 2024)

Possible Homo sapiens genes, matched automatically to the figure's text: TWSG1, BMP2, BMP4, BMP7, SMAD1, SMAD5, SMAD4
